Reaction: Co2+ <-> Co2+ (SABIO-RK)

Salmonella typhimurium: enzyme, corA (P0A2R8). Source: Magnesium transport in Salmonella typhimurium: characterization of magnesium influx and cloning of a transport gene (PMID 3536881).
  Co2+ => Co2+; Km(Co2+) 3e-05 M, Vmax 6.667e-12 mol/s, concentration(Co2+) 0.03 M
  Co2+ => Co2+; Km(Co2+) 3e-05 M, concentration(Co2+) 0.03 M, Vmax 1e-11 mol/s
  Co2+ => Co2+; Km(Co2+) 1.5e-05 M, Vmax 8.333e-11 mol/s, concentration(Co2+) 0.03 M
  Co2+ => Co2+; concentration(Co2+) 0.03 M, Vmax 6.667e-11 mol/s, Km(Co2+) 3e-05 M